(Galf)30-Rha-GlcNAc-P-P-C50 (cpd23213) in ModelSEED biochemistry

formula C244H405NO166P2, charge -2, mass 6067.0; SMILES C/C=C(/C)CC/C=C(/C)CC/C=C(/C)CC/C=C(/C)CC/C=C(/C)CC/C=C(/C)CC/C=C(/C)CC/C=C(/C)CC/C=C(\C)CC/C=C(\C)COP(=O)([O-])OP(=O)([O-])O[C@@H]1O[C@H](CO)[C@@H](O[C@@H]2O[C@@H](C)[C@H](O[C@@H]3OC([C@@H](CO)O[C@@H]4OC([C@H](O)CO[C@@H]5OC([C@@H](CO)O[C@@H]6OC([C@H](O)CO[C@@H]7OC([C@@H](CO)O[C@@H]8OC([C@H](O)CO[C@@H]9OC([C@@H](CO)O[C@@H]%10OC([C@H](O)CO[C@@H]%11OC([C@@H](CO)O[C@@H]%12OC([C@H](O)CO[C@@H]%13OC([C@@H](CO)O[C@@H]%14OC([C@H](O)CO[C@@H]%15OC([C@@H](CO)O[C@@H]%16OC([C@H](O)CO[C@@H]%17OC([C@@H](CO)O[C@@H]%18OC([C@H](O)CO[C@@H]%19OC([C@@H](CO)O[C@@H]%20OC([C@H](O)CO[C@@H]%21OC([C@@H](CO)O[C@@H]%22OC([C@H](O)CO[C@@H]%23OC([C@@H](CO)O[C@@H]%24OC([C@H](O)CO[C@@H]%25OC([C@@H](CO)O[C@@H]%26OC([C@H](O)CO[C@@H]%27OC([C@@H](CO)O[C@@H]%28OC([C@H](O)CO[C@@H]%29OC([C@@H](CO)O[C@@H]%30OC([C@H](O)CO[C@@H]%31OC([C@@H](CO)O[C@@H]%32OC([C@H](O)CO)[C@H](O)[C@H]%32O)[C@H](O)[C@H]%31O)[C@H](O)[C@H]%30O)[C@H](O)[C@H]%29O)[C@H](O)[C@H]%28O)[C@H](O)[C@H]%27O)[C@H](O)[C@H]%26O)[C@H](O)[C@H]%25O)[C@H](O)[C@H]%24O)[C@H](O)[C@H]%23O)[C@H](O)[C@H]%22O)[C@H](O)[C@H]%21O)[C@H](O)[C@H]%20O)[C@H](O)[C@H]%19O)[C@H](O)[C@H]%18O)[C@H](O)[C@H]%17O)[C@H](O)[C@H]%16O)[C@H](O)[C@H]%15O)[C@H](O)[C@H]%14O)[C@H](O)[C@H]%13O)[C@H](O)[C@H]%12O)[C@H](O)[C@H]%11O)[C@H](O)[C@H]%10O)[C@H](O)[C@H]9O)[C@H](O)[C@H]8O)[C@H](O)[C@H]7O)[C@H](O)[C@H]6O)[C@H](O)[C@H]5O)[C@H](O)[C@H]4O)[C@H](O)[C@H]3O)[C@@H](O)[C@H]2O)[C@H](O)[C@H]1NC(C)=O; InChIKey IOHUKNHAVYLWBG-WYDGYRPASA-L

Synonyms: [beta-D-Galf-(1->5)-beta-D-Galf-(1->6)]14-beta-D-Galf-(1->5)-beta-D-Galf-(1->4)-Rha-GlcNAc-P-P-C50; [beta-D-Galf-(1->6)-beta-D-Galf-(1->5)]15-beta-D-Galf-Rha-GlcNAc-P-P-C50; [beta-D-Galf-(1->6)-beta-D-Galf-(1->5)]15-beta-D-Galf-rhamnosyl-N-acetyl-glucosaminyl-decaprenyl diphosphate; [beta-D-galactofuranosyl-(1->5)-beta-D-galactofuranosyl-(1->6)]14-beta-D-galactofuranosyl-(1->5)-beta-D-galactofuranosyl-(1->4)--L-rhamnopyranosyl-(1->3)-N-acetyl-alpha-D-glucosaminyl-diphospho-trans,octacis-decaprenol

MetaCyc CPD-12050

Formed in:
- 28 UDP-D-galacto-1,4-furanose + beta-D-Galf-(1->5)-beta-D-Galf-Rha-GlcNAc-P-P-C50 <=> 28 UDP + 28 H+ + (Galf)30-Rha-GlcNAc-P-P-C50 (rxn46297, EC 2.4.1.288)
Consumed in:
- 3 decaprenylphosphoryl-beta-D-arabinofuranose + (Galf)30-Rha-GlcNAc-P-P-C50 => 6 H+ + 3 Decaprenol phosphate + (Araf)3(Galf)30-Rha-GlcNAc-P-P-C50 (rxn21393)
- 3 decaprenylphosphoryl-beta-D-arabinofuranose + Acceptor + (Galf)30-Rha-GlcNAc-P-P-C50 <=> 4 H+ + 3 Decaprenol phosphate + (Araf)3(Galf)30-Rha-GlcNAc-P-P-C50 + Donor-H2 (rxn48553, EC 2.4.2.46)